Caption: Proposed metabolic network of major iridoids in leaves of analyzedNepetataxa(A) Simplified scheme of the iridoid biosynthetic pathway in Nepeta species up to the major iridoid aglycones, nepetalactones, and iridoid glycosides. (B) Steps of the pathway preceding the formation of cis,trans‐NL, involving the reduction step mediated by iridoid synthase (ISY), the cyclization step (NEPS2–3, and MLPL1), and oxidation via NEPS1. (C) Summarized functions of NEPS isoforms, ISYs, and MLPL1, as proposed by Sherden et al. (2018) and Lichman et al. (2020). (D) Proposed mechanism for the conversion of 8‐oxogeranial into cis–cis oriented 1,5,9‐eDLA, involving a cyclization step catalyzed by NEPS3 (proposed cis–cis cyclase), as well as the involvement of iridoid oxidase (IO) and glucosyltransferase (UGT). Abbreviations: 1,5,9‐eDLA, 1,5,9‐epi‐deoxyloganic acid; 5,9‐DNL, 5,9‐dehydronepetalactone; 8CE, 8‐oxocitronellyl enolate; 8‐epi‐7‐DLN, 8‐epi‐7‐deoxyloganin; 8HG, 8‐hydroxygeraniol; 8HGO, 8‐hydroxygeraniol oxidoreductase; 8OG, 8‐oxogeranial; 11‐O‐Hex‐1,5,9‐eDLA, 11‐O‐hexosyl‐1,5,9‐epi‐deoxyloganic acid; 11‐O‐Pent‐1,5,9‐eDLA, 11‐O‐pentosyl‐1,5,9‐epi‐deoxyloganic acid; CYP450, cytochrome P450 monooxygenase; DHN, dihydronepetalactone; DMAPP, dimethylallyl pyrophosphate; eDLNA, epi‐deoxyloganetic acid; G8H, geraniol 8‐hydroxylase; GE, geraniol; GES, geraniol synthase; GPP, geranyl pyrophosphate; GPPS, geranyl diphosphate synthase; IPP, isopentenyl pyrophosphate; ISY, iridoid synthase; MLPL, major latex protein‐like enzyme; NEPS, nepetalactol‐related short‐chain dehydrogenase; NL, nepetalactone; NLL, nepetalactol; OMT, O‐methyltransferase; PRISE/ISY, progesterone‐5β‐reductase/iridoid synthase activity displaying enzymes; UGT, UDP‐glycosyltransferase; UPT, UDP‐pentosyltransferase
Paper: Heterogeneity of iridoid biosynthesis in catmints: Molecular background in a phylogenetic context. Tijana Banjanac, et al. J Integr Plant Biol. 2026 Jan 12;68(3). PMC12968361, F8
Pathway figure: Proposed metabolic network of major iridoids in leaves of analyzedNepetataxa(A) Simplified scheme of the iridoid biosynthetic pathway in Nepeta species up to the major iridoid aglycones, nepetalactones, and iridoid glycosides
